Berzins2022 - Crypthecodinium cohnii medium scale model (BioModels MODEL2112300001): genome-scale metabolic model of Crypthecodinium cohnii
created for CryZym project

The model has 398 reactions, 452 metabolites and 0 genes. Metabolites by compartment: cytoplasm 358, mitochondrion 88, extracellular 6.

Subsystems (reactions, genes):
- Reactions with no subsystem: 91, 0
- Pyruvate metabolism: 19, 0
- Folate biosynthesis: 17, 0
- Glycolysis / Gluconeogenesis: 16, 0
- Pantothenate and CoA biosynthesis: 16, 0
- Valine, leucine and isoleucine degradation: 16, 0
- Fatty acid degradation: 16, 0
- Fatty acid biosynthesis: 16, 0
- Carbon fixation in photosynthetic organisms: 15, 0
- Carbon fixation pathways in prokaryotes: 15, 0
- Citrate cycle (TCA cycle): 15, 0
- Fatty acid elongation: 15, 0
- Exchange and demand reactions: 14, 0
- Glyoxylate and dicarboxylate metabolism: 14, 0
- Aminoacyl-tRNA biosynthesis: 14, 0
- Methane metabolism: 13, 0
- Cysteine and methionine metabolism: 13, 0
- Pyrimidine metabolism: 12, 0
- Glycine, serine and threonine metabolism: 11, 0
- Phenylalanine, tyrosine and tryptophan biosynthesis: 11, 0
- Arginine and proline metabolism: 10, 0
- Purine metabolism: 9, 0
- Valine, leucine and isoleucine biosynthesis: 8, 0
- Pentose phosphate pathway: 7, 0
- Glycerophospholipid metabolism: 6, 0
- One carbon pool by folate: 6, 0
- Biosynthesis of unsaturated fatty acids: 6, 0
- Glutathione metabolism: 5, 0
- Butanoate metabolism: 5, 0
- Nitrogen metabolism: 5, 0
- Tyrosine metabolism: 5, 0
- Arginine biosynthesis: 5, 0
- Alanine, aspartate and glutamate metabolism: 5, 0
- Ubiquinone and other terpenoid-quinone biosynthesis: 5, 0
- Propanoate metabolism: 4, 0
- Porphyrin and chlorophyll metabolism: 4, 0
- Histidine metabolism: 4, 0
- Lysine degradation: 4, 0
- Steroid hormone biosynthesis: 4, 0
- Starch and sucrose metabolism: 3, 0
- Taurine and hypotaurine metabolism: 3, 0
- Thiamine metabolism: 3, 0
- Amino sugar and nucleotide sugar metabolism: 2, 0
- beta-Alanine metabolism: 2, 0
- Isoquinoline alkaloid biosynthesis: 2, 0
- Steroid biosynthesis: 2, 0
- Ascorbate and aldarate metabolism: 2, 0
- Sulfur metabolism: 2, 0
- Lipoic acid metabolism: 2, 0
- Glycerolipid metabolism: 1, 0
- Fructose and mannose metabolism: 1, 0
- Inositol phosphate metabolism: 1, 0
- Neomycin, kanamycin and gentamicin biosynthesis: 1, 0
- Streptomycin biosynthesis: 1, 0
- Galactose metabolism: 1, 0
- Pentose and glucuronate interconversions: 1, 0
- C5-Branched dibasic acid metabolism: 1, 0
- Synthesis and degradation of ketone bodies: 1, 0
- Styrene degradation: 1, 0
- Benzoate degradation: 1, 0
- Dioxin degradation: 1, 0
- Phenylalanine metabolism: 1, 0
- Xylene degradation: 1, 0
- Novobiocin biosynthesis: 1, 0
- Lysine biosynthesis: 1, 0
- Phosphonate and phosphinate metabolism: 1, 0
- Aflatoxin biosynthesis: 1, 0
- Glucosinolate biosynthesis: 1, 0
- Biotin metabolism: 1, 0
- Betalain biosynthesis: 1, 0
- Sphingolipid metabolism: 1, 0
- Retinol metabolism: 1, 0
- Cyanoamino acid metabolism: 1, 0
- Selenocompound metabolism: 1, 0

Biomass reaction biomassIMP: 4 ATP + CO2 + Glycine + L-Aspartate + 2 L-Glutamine + 5-Phospho-alpha-D-ribose 1-diphosphate + 2 10-Formyltetrahydrofolate => 4 ADP + 4 Orthophosphate + Diphosphate + L-Glutamate + 2 Tetrahydrofolate + Fumarate + IMP

Biomass reaction biomassUMP: NAD+ + L-Aspartate + L-Glutamine + HCO3- + alpha-D-Ribose 1,2-cyclic phosphate 5-phosphate => NADH + 2 Orthophosphate + CO2 + Diphosphate + L-Glutamate + H+ + UMP